MetaCyc pathway: phosphatidate metabolism, as a signaling molecule

6 reactions in ModelSEED biochemistry, ordered through shared intermediates.

1. rxn17860 | RXN-13333.c | H2O + PHOSPHATIDYL-MYO-INOSITOL-45-BISPHOSPHA <=> H+ + Ins(1,4,5)P3 + 1,2-Diacyl-sn-glycerol | EC 3.1.4.11
2. rxn19470 | arachidonoyl-specific diacylglycerol kinase | ATP + 1,2-Diacyl-sn-glycerol <=> ADP + H+ + L-PHOSPHATIDATE | EC 2.7.1.107
3. rxn23596 | RXN-13336.c | ATP + H+ + L-PHOSPHATIDATE <=> ADP + DIACYLGLYCEROL-PYROPHOSPHATE | EC 2.7.4.-
4. rxn21600 | RXN0-4461.c | H2O + DIACYLGLYCEROL-PYROPHOSPHATE <=> Phosphate + 2 H+ + L-PHOSPHATIDATE | EC 3.1.3.81
5. rxn20542 | lecithinase D | H2O + Lecithin <=> H+ + Choline + L-PHOSPHATIDATE | EC 3.1.4.4
6. rxn36694 | arachidonoyl-specific diacylglycerol kinase | ATP + 1,2-dipalmitoylglycerol <=> ADP + H+ + dipalmitoyl phosphatidate | EC 2.7.1.107; dG'0 -2.6 +/- 0.4 kcal/mol (eQuilibrator)

Classes: Phospholipid Biosynthesis; Fatty Acid and Lipid Biosynthesis